Organism: Hamiltonella defensa subsp. Acyrthosiphon pisum (strain 5AT)

Member: Thymidylate synthase, gene thyA (HDEF_1917), UniProt C4K7G3, EC 2.1.1.45
  dUMP + (6R)-5,10-methylene-5,6,7,8-tetrahydrofolate = 7,8-dihydrofolate + dTMP [RHEA:12104]
  Location: Cytoplasm
  Function: Catalyzes the reductive methylation of 2'-deoxyuridine-5'-monophosphate (dUMP) to 2'-deoxythymidine-5'-monophosphate (dTMP) while utilizing 5,10-methylenetetrahydrofolate (mTHF) as the methyl donor and reductant in the reaction, yielding dihydrofolate (DHF) as a by-product. This enzymatic reaction provides an intracellular de novo source of dTMP, an essential precursor for DNA biosynthesis.
  Evidence for the pathway: by sequence model

Pathway: dTTP biosynthesis (pyrimidine metabolism) in Hamiltonella defensa subsp. Acyrthosiphon pisum (strain 5AT).
